D-myo-inositol (1,4,5,6)-tetrakisphosphate biosynthesis

Source: MetaCyc pathway diagram

Processes:
1. ATP + D-myo-inositol (1,3,4)-trisphosphate => D-myo-inositol (1,3,4,6)-tetrakisphosphate + ADP + H+
   catalysed by: inositol-polyphosphate kinase/phosphatase; myo-inositol-1,3,4-trisphosphate 5/6-kinase
2. ATP + D-myo-inositol (1,3,4,6)-tetrakisphosphate => D-myo-inositol 1,3,4,5,6-pentakisphosphate + H+ + ADP
   catalysed by: inositol 1,3,4,6-tetrakisphosphate 5-kinase [nuclear lumen]; inositol polyphosphate multiple-kinase 2β; inositol-1,3,4,6-tetrakis phosphate 5-kinase; inositol polyphosphate multiple-kinase 2α
3. D-myo-inositol (1,4,5,6)-tetrakisphosphate + ATP => H+ + ADP + D-myo-inositol 1,3,4,5,6-pentakisphosphate
   catalysed by: YDR173C; inositol polyphosphate multiple-kinase 2α; inositol polyphosphate multiple-kinase 2β; inositol 1,3,4,6-tetrakisphosphate 5-kinase [nuclear lumen]
4. D-myo-inositol 1,3,4,5,6-pentakisphosphate + H2O => phosphate + D-myo-inositol (1,4,5,6)-tetrakisphosphate
   catalysed by: multiple inositol polyphosphate phosphatase 1 [endoplasmic reticulum]; SopB

Identifier: PWY-6366
